SCO2753 regulon
Streptomyces avermitilis MA-4680, RegPrecise 3

Biological process: Sugar utilization
Effector: New effector
Regulator family: LacI
Regulator locus tag: SAV_5312
Regulog: SCO2753 - Streptomycetaceae
Regulator type: Transcription factor
Regulation mode: repressor
Size: 4 genes in 2 operons
Method: comparative genomics reconstruction; positions are relative to the first gene's start codon

Regulated operons:
Operon SCO2752-SCO2751-SCO2750
  Site: CATAGAAAGCGCTTGCTGCG at -72 (score 6.6)
  SCO2752 (SAV_5313): Predicted glucose-fructose oxidoreductase
  SCO2751 (SAV_5314): Conserved hypothetical protein, potentially related to sugar utilization
  SCO2750 (SAV_5315): Predicted sugar phosphate isomerases/epimerase
Operon SCO2753
  Site: CGCAGCAAGCGCTTTCTATG at -182 (score 6.6)
  SCO2753 (SAV_5312): Sugar utilization transctriptional regulator, LacI family
